RHEA:28238: pseudobaptigenin synthase

Enzyme classification: EC 1.14.19.63, pseudobaptigenin synthase
Equation: calycosin + reduced [NADPH--hemoprotein reductase] + O2 = pseudobaptigenin + oxidized [NADPH--hemoprotein reductase] + 2 H2O + H(+)
Left side:
- calycosin [calycosin(1−)]: CHEBI:77992; formula C16H11O5, charge -1; SMILES COc1ccc(-c2coc3cc([O-])ccc3c2=O)cc1O
- reduced [NADPH--hemoprotein reductase]: GENERIC:11964; reactive part FMNH2 (CHEBI:57618)
- O2 [dioxygen]: CHEBI:15379; formula O2, charge 0; SMILES O=O
Right side:
- pseudobaptigenin [pseudobaptigenin(1−)]: CHEBI:78327; formula C16H9O5, charge -1; SMILES O=c1c(-c2ccc3c(c2)OCO3)coc2cc([O-])ccc12
- oxidized [NADPH--hemoprotein reductase]: GENERIC:11965; reactive part FMN (CHEBI:58210)
- H(+) [hydron]: CHEBI:15378; formula H, charge 1; SMILES [H+]
- 2 x H2O [water]: CHEBI:15377; formula H2O, charge 0; SMILES O
Reaction SMILES (left to right): COC1=C(O)C=C(C2=COC3=C(C=CC([O-])=C3)C2=O)C=C1.CC1=C(C)C=C2C(=C1)NC1=C(NC(=O)NC1=O)N2C[C@H](O)[C@H](O)[C@H](O)COP(=O)([O-])[O-].O=O>>O=C1C2=CC=C([O-])C=C2O/C=C1/C1=C/C2=C(\C=C/1)OCO2.CC1=C(C)C=C2C(=C1)/N=C1/C(=O)[N-]C(=O)N=C1N2C[C@H](O)[C@H](O)[C@H](O)COP(=O)([O-])[O-].[H]O[H].[H]O[H].[H+]
Status: approved, chemically balanced.
Cross-references: MetaCyc RXN-3763; KEGG R07745
Comment: Published in: Clemens S., Barz W. Cytochrome P450-dependent methylenedioxy bridge formation in Cicer arietinum. Phytochemistry 41 (1996) 457–460.
